Reaction: beta-Citronellol + NADP+ <=> (R)-(+)-Citronellal + NADPH + H+
KEGG reaction R08084

[Equation]
beta-Citronellol + NADP+ <=> (R)-(+)-Citronellal + NADPH + H+

[Compounds]
  NADPH (C00005, C21H30N7O17P3)
  NADP+ (C00006, C21H29N7O17P3)
  H+ (C00080, H)
  (R)-(+)-Citronellal (C09848, C10H18O)
  beta-Citronellol (C09849, C10H20O)

[Substrate-product pairs]
  NADPH / NADP+ (RC00001)
  (R)-(+)-Citronellal / beta-Citronellol (RC00087)

[Pathways]
  Pinene, camphor and geraniol degradation (map00907)
  Microbial metabolism in diverse environments (map01120)

[Enzymes]
  geraniol dehydrogenase (NADP+) (EC 1.1.1.183)

[Comment]
  citronellol dehydrogenase
